Relations of Homo sapiens ACYP1 in PathBank, through Pathway Commons
Pathway Commons derived these pairs by rule from the database's reactions. Any PMIDs belong to those reactions, and may not test the pair.

ACYP1 catalyses a step that precedes the step catalysed by ACSS1; ASPA.